MNXR164017: reaction in the MetaNetX namespace

Reaction: S-adenosyl-L-homocysteine + H(+) + an N-methylornithine lipid = S-adenosyl-L-methionine + an ornithine lipid
Mass and charge balanced.

The same reaction in each source database:
- MetaCyc RXN-18674: S-adenosyl-L-methionine + an ornithine lipid => an N-methylornithine lipid + S-adenosyl-L-homocysteine + H+
